plerixafor
Mus musculus, Comparative Toxicogenomics Database, MeSH C088327

Interactions in context:
- Particulate Matter results in decreased susceptibility to [VEGFA protein modified form co-treated with plerixafor] (PMID 22418586)

Effects on cell and tissue processes:
- plerixafor inhibits the reaction [BAY 60-6583 results in increased cell population proliferation], in Skin, Cell Line, Tumor (PMID 27590504)
